dTDP-beta-L-evernosamine,NADPH:oxygen oxidoreductase (N-hydroxylating)
KEGG reaction R10664

[Equation]
dTDP-beta-L-evernosamine + 2 NADPH + 2 H+ + 2 Oxygen <=> dTDP-2,3,6-trideoxy-3-C-methyl-4-O-methyl-3-nitroso-beta-L-arabino-hexopyranose + 2 NADP+ + 3 H2O

[Compounds]
- H2O (C00001, H2O)
- NADPH (C00005, C21H30N7O17P3)
- NADP+ (C00006, C21H29N7O17P3)
- Oxygen (C00007, O2)
- H+ (C00080, H)
- dTDP-beta-L-evernosamine (C20765)
- dTDP-2,3,6-trideoxy-3-C-methyl-4-O-methyl-3-nitroso-beta-L-arabino-hexopyranose (C20767, C18H29N3O14P2)

[Substrate-product pairs]
- NADPH / NADP+ (RC00001)
- dTDP-beta-L-evernosamine / dTDP-2,3,6-trideoxy-3-C-methyl-4-O-methyl-3-nitroso-beta-L-arabino-hexopyranose (RC03231)

[Enzymes]
- L-evernosamine nitrososynthase (EC 1.14.13.187)

[Comment]
- two-step reaction (see R10662+R10663)

[Cross-references]
- RHEA: 40558
